One subsystem of Recon 2, a genome-scale metabolic model of Homo sapiens, version 2.04: 869 reactions and 91 genes (part 1 of 5).

reaction | equation | compartment | EC | gene rule | PMID
acetyl-CoA acyltransferase (hexadecanoyl-CoA), peroxisomal | Coenzyme A + 3-Oxooctadecanoyl-CoA → Acetyl-CoA + Palmitoyl-CoA (n-C16:0CoA) | peroxisome | 2.3.1.16 | ACAA1 | 1679347
carnitine O-acetyltransferase, reverse direction, peroxisomal | Acetyl-CoA + L-Carnitine ⇌ Coenzyme A + O-acetylcarnitine | peroxisome | 2.3.1.7 | CRAT | 7829107
RE1531 | Coenzyme A + 3-oxolinoleoyl-CoA ⇌ Acetyl-CoA + cis,cis-palmito-7,10-dienoyl-CoA | peroxisome | 2.3.1.16 | ACAA1 | 10407780, 7923814, 9568246, 9920399
RE1517 | Flavin adenine dinucleotide oxidized + cis,cis-palmito-7,10-dienoyl-CoA ⇌ Flavin adenine dinucleotide reduced + trans,cis,cis-2,7,10-hexadecatrienoyl-CoA | peroxisome | 1.3.99.13 | (ACOX1) or (ACOX3) | 10407780, 11356167, 8973539
RE1522 | Water + trans,cis,cis-2,7,10-hexadecatrienoyl-CoA ⇌ (3S)-3-hydroxy-cis,cis-palmito-7,10-dienoyl-CoA | peroxisome | 4.2.1.17 | EHHADH | 10407780, 7775433, 7923814, 9568246, 9920399
RE1525 | Nicotinamide adenine dinucleotide + (3S)-3-hydroxy-cis,cis-palmito-7,10-dienoyl-CoA ⇌ proton + Nicotinamide adenine dinucleotide - reduced + 3-oxo-cis,cis-7,10-hexadecadienoyl-CoA | peroxisome | 1.1.1.35 | (HSD17B4) or (EHHADH) | 10407780, 7775433
RE1532 | Coenzyme A + 3-oxo-cis,cis-7,10-hexadecadienoyl-CoA ⇌ Acetyl-CoA + cis,cis-myristo-5,8-dienoyl-CoA | peroxisome | 2.3.1.16 | ACAA1 | 10407780, 7775433, 7923814, 9568246, 9920399
RE1518 | Flavin adenine dinucleotide oxidized + cis,cis-myristo-5,8-dienoyl-CoA ⇌ Flavin adenine dinucleotide reduced + trans-2-cis,cis-5,8-tetradecatrienoyl-CoA | peroxisome | 1.3.99.13 | (ACOX1) or (ACOX3) | 10407780, 11356167, 8973539
RE1521 | Water + trans-2-cis,cis-5,8-tetradecatrienoyl-CoA ⇌ 3(S)-hydroxy-5Z,8Z-tetradecadienoyl-CoA | peroxisome | 4.2.1.17 | EHHADH | 10407780, 7923814, 9568246, 9920399
RE1526 | Nicotinamide adenine dinucleotide + 3(S)-hydroxy-5Z,8Z-tetradecadienoyl-CoA ⇌ proton + Nicotinamide adenine dinucleotide - reduced + 3-oxo-cis,cis-5,8-tetradecadienoyl-CoA | peroxisome | 1.1.1.35 | (HSD17B4) or (EHHADH) | 11451959
RE1533 | Coenzyme A + 3-oxo-cis,cis-5,8-tetradecadienoyl-CoA ⇌ Acetyl-CoA + cis,cis-3,6-Dodecadienoyl-CoA | peroxisome | 2.3.1.16 | ACAA1 | 10407780, 7923814, 9568246, 9920399
RE1573 | cis,cis-3,6-Dodecadienoyl-CoA ⇌ trans,cis-Lauro-2,6-dienoyl-CoA | peroxisome | 5.3.3.8 | (ECI2) or (EHHADH) | 10407780
RE1520 | Water + trans,cis-Lauro-2,6-dienoyl-CoA ⇌ (3S)-3-hydroxydodec-cis-6-enoyl-CoA | peroxisome | 4.2.1.17 | EHHADH | 10407780, 7923814, 9568246, 9920399
RE1527 | Nicotinamide adenine dinucleotide + (3S)-3-hydroxydodec-cis-6-enoyl-CoA ⇌ proton + Nicotinamide adenine dinucleotide - reduced + 3-oxolaur-6-cis-enoyl-CoA | peroxisome | - | (HSD17B4) or (EHHADH) | -
RE1534 | Coenzyme A + 3-oxolaur-6-cis-enoyl-CoA ⇌ Acetyl-CoA + cis-deca-4-enoyl-CoA | peroxisome | 2.3.1.16 | ACAA1 | 10407780, 7923814, 9568246, 9920399
RE1519 | Flavin adenine dinucleotide oxidized + cis-deca-4-enoyl-CoA ⇌ Flavin adenine dinucleotide reduced + trans,cis-deca-2,4-dienoyl-CoA | peroxisome | 1.3.99.13 | (ACOX1) or (ACOX3) | 10407780, 11356167, 8973539
RE3627 | proton + Nicotinamide adenine dinucleotide phosphate - reduced + trans,cis-deca-2,4-dienoyl-CoA ⇌ Nicotinamide adenine dinucleotide phosphate + trans-3-decenoyl-CoA | peroxisome | 1.1.1.35 | (HSD17B4) or (EHHADH) | 11356164, 7775433
RE2916 | Coenzyme A + 3-oxopalmitoleoyl-CoA ⇌ Acetyl-CoA + cis-myrist-7-enoyl-CoA | peroxisome | 2.3.1.16 | ACAA1 | 7923814, 9568246, 9920399
RE2914 | Flavin adenine dinucleotide oxidized + cis-myrist-7-enoyl-CoA ⇌ Flavin adenine dinucleotide reduced + trans,cis-myristo-2,7-dienoyl-CoA | peroxisome | 1.3.99.3 | (ACOX1) or (ACOX3) | 1047780, 11135616, 8973539
RE2920 | Water + trans,cis-myristo-2,7-dienoyl-CoA ⇌ cis-(3S)-hydroxytetradec-7-enoyl-CoA | peroxisome | 4.2.1.17 | EHHADH | 10407780, 7923814, 9568246, 9920399
RE2909 | Nicotinamide adenine dinucleotide + cis-(3S)-hydroxytetradec-7-enoyl-CoA ⇌ proton + Nicotinamide adenine dinucleotide - reduced + 3-oxomyrist-7-enoyl-CoA | peroxisome | 1.1.1.35 | (HSD17B4) or (EHHADH) | 11427448, 7923814, 8319713, 9920399
RE2917 | Coenzyme A + 3-oxomyrist-7-enoyl-CoA ⇌ Acetyl-CoA + cis-laur-5-enoyl-CoA | peroxisome | 2.3.1.16 | ACAA1 | 7923814, 9568246, 9920399
RE2915 | Flavin adenine dinucleotide reduced + trans,cis-dodeca-2,5-dienoyl-CoA ⇌ Flavin adenine dinucleotide oxidized + cis-laur-5-enoyl-CoA | peroxisome | 1.3.99.3 | (ACOX1) or (ACOX3) | 1047780, 11135616, 8973539
RE2988 | Coenzyme A + 3-oxo-dihomo-gama-linolenoyl-CoA ⇌ Acetyl-CoA + gamma-linolenoyl-CoA(4-) | peroxisome | 2.3.1.16 | ACAA1 | 10407780, 7775433
RE2989 | Coenzyme A + 3-oxo-6Z,9Z,12Z-octadecatrienoyl-CoA ⇌ Acetyl-CoA + 4Z,7Z,10Z-hexadecatrienoyl-CoA | peroxisome | 2.3.1.16 | ACAA1 | 10407780, 7775433
RE2994 | O2 + 4Z,7Z,10Z-hexadecatrienoyl-CoA → Hydrogen peroxide + 2E,4Z,7Z,10Z-hexadecatetraenoyl-CoA | peroxisome | 1.3.3.6 | (ACOX3) or (ACOX2) or (ACOX1) | 10407780, 7775433
RE2993 | proton + Nicotinamide adenine dinucleotide phosphate - reduced + 2E,4Z,7Z,10Z-hexadecatetraenoyl-CoA ⇌ Nicotinamide adenine dinucleotide phosphate + 3Z,7Z,10Z-hexadecatrienoyl-CoA | peroxisome | 1.3.1.34 | DECR2 | 10407780, 7775433
RE2992 | 3Z,7Z,10Z-hexadecatrienoyl-CoA ⇌ trans,cis,cis-2,7,10-hexadecatrienoyl-CoA | peroxisome | 5.3.3.8 | (ECI2) or (EHHADH) | 10407780, 7775433
RE3097 | Coenzyme A + 3-oxo-(4R,8R,12R)-trimethyl-tridecanoyl-CoA ⇌ Acetyl-CoA + (2R,6R,10R)-trimethyl-hendecanoyl-CoA | peroxisome | 2.3.1.16 | ACAA1 | 11060359
RE3083 | (2S,6R,10R)-trimethyl-hendecanoyl-CoA ⇌ (2R,6R,10R)-trimethyl-hendecanoyl-CoA | peroxisome | 5.1.99.4 | AMACR | 11060359
RE3139 | Coenzyme A + 3-oxo-all-cis-6,9,12,15,18,21-tetracosahexaenoyl-CoA ⇌ Acetyl-CoA + docosa-4,7,10,13,16,19-all-cis-hexaenoyl-CoA | peroxisome | 2.3.1.16 | ACAA1 | 11734209
RE3158 | Coenzyme A + 3-oxo-all-cis-6,9,12,15,18-tetracosapentaenoyl-CoA ⇌ Acetyl-CoA + adrenoyl-CoA | peroxisome | 2.3.1.16 | ACAA1 | 11734209
Beta oxidation of long chain fatty acid | 5 Nicotinamide adenine dinucleotide + 5 Coenzyme A + 2 O2 + 5 Water + gamma-linolenoyl-CoA(4-) → 5 proton + 5 Nicotinamide adenine dinucleotide - reduced + 5 Acetyl-CoA + Octanoyl-CoA (n-C8:0CoA) + 2 Hydrogen peroxide | peroxisome | 4.2.1.74 | (HSD17B4 and ACAA1 and ACOX1) or (ACAA1 and ACOX1 and EHHADH) or (ACOX1 and HSD17B4 and ACAA1) or (ACOX1 and ACAA1 and EHHADH) | -
Octanoyl-CoA:L-carnitine O-octanoyltransferase EC:2.3.1.137 | Octanoyl-CoA (n-C8:0CoA) + L-Carnitine → Coenzyme A + L-Octanoylcarnitine | peroxisome | 2.3.1.137 | CROT | 1735445, 1988962, 2355017, 6361812, 7892212
fatty acid beta oxidation(C8-->C6)x | Nicotinamide adenine dinucleotide + Coenzyme A + Octanoyl-CoA (n-C8:0CoA) + O2 + Water → proton + Nicotinamide adenine dinucleotide - reduced + Acetyl-CoA + Hydrogen peroxide + Hexanoyl-CoA (n-C6:0CoA) | peroxisome | - | ACOX1 and EHHADH and HSD17B4 and ACAA1 | 11411544
fatty acid beta oxidation(C6-->C4)x | Nicotinamide adenine dinucleotide + Coenzyme A + O2 + Water + Hexanoyl-CoA (n-C6:0CoA) → proton + Nicotinamide adenine dinucleotide - reduced + Acetyl-CoA + Hydrogen peroxide + Butanoyl-CoA | peroxisome | - | ACOX1 and EHHADH and HSD17B4 and ACAA1 | 11356164
RE2997 | O2 + gamma-linolenoyl-CoA(4-) → Hydrogen peroxide + 2E,6Z,9Z,12Z-octadecatetraenoyl-CoA | peroxisome | 1.3.3.6 | (ACOX3) or (ACOX2) or (ACOX1) | 10407780, 7775433
RE2990 | Water + 2E,6Z,9Z,12Z-octadecatetraenoyl-CoA ⇌ 3(S)-hydroxy-6Z,9Z,12Z-octadecatrienoyl-CoA | peroxisome | 4.2.1.17 | EHHADH | 10407780, 7775433
RE2991 | Nicotinamide adenine dinucleotide + 3(S)-hydroxy-6Z,9Z,12Z-octadecatrienoyl-CoA ⇌ proton + Nicotinamide adenine dinucleotide - reduced + 3-oxo-6Z,9Z,12Z-octadecatrienoyl-CoA | peroxisome | 1.1.1.35 | (HSD17B4) or (EHHADH) | 10407780, 7775433
acyl-CoA oxidase (hexadecanoyl-CoA), peroxisomal | Palmitoyl-CoA (n-C16:0CoA) + O2 → Hydrogen peroxide + trans-Hexadec-2-enoyl-CoA | peroxisome | 1.3.3.6 | (ACOX1) or (ACOX1) | 7876265, 8159712
(S)-3-Hydroxyhexadecanoyl-CoA hydro-lyase Fatty acid elongation in mitochondria / Fatty acid metabolism EC:4.2.1.17 | trans-Hexadec-2-enoyl-CoA + Water → (S)-3-Hydroxyhexadecanoyl-CoA | peroxisome | 4.2.1.17 | HADHA and EHHADH and ECHS1 | 8012501, 8188243
(S)-3-Hydroxyhexadecanoyl-CoA:NAD+ oxidoreductase Fatty acid elongation in mitochondria / Fatty acid metabolism EC:1.1.1.35 EC:1.1.1.211 | Nicotinamide adenine dinucleotide + (S)-3-Hydroxyhexadecanoyl-CoA → proton + Nicotinamide adenine dinucleotide - reduced + 3-oxopalmitoyl-CoA(4-) | peroxisome | 1.1.1.35 | HADHA and EHHADH and HADH | 10231530, 10329704, 1550553, 1651711, 7150615, 8188243, 8687463, 9553139
acetyl-CoA acyltransferase (tetradecanoyl-CoA), peroxisomal | Coenzyme A + 3-oxopalmitoyl-CoA(4-) → Acetyl-CoA + Tetradecanoyl-CoA (n-C14:0CoA) | peroxisome | 2.3.1.16 | ACAA1 | 1679347
EC:1.3.3.6 | Tetradecanoyl-CoA (n-C14:0CoA) + O2 → Hydrogen peroxide + trans-tetradec-2-enoyl-CoA(4-) | peroxisome | - | ACOX3 or ACOX1 | 17603022, 6240978, 7876265
(S)-3-Hydroxytetradecanoyl-CoA hydro-lyase Fatty acid elongation in mitochondria / Fatty acid metabolism EC:4.2.1.17 | Water + trans-tetradec-2-enoyl-CoA(4-) → (S)-3-Hydroxytetradecanoyl-CoA | peroxisome | 4.2.1.17 | HADHA and EHHADH and ECHS1 | 8012501, 8188243
(S)-3-Hydroxytetradecanoyl-CoA:NAD+ oxidoreductase Fatty acid elongation in mitochondria / Fatty acid metabolism EC:1.1.1.35 EC:1.1.1.211 | Nicotinamide adenine dinucleotide + (S)-3-Hydroxytetradecanoyl-CoA → proton + Nicotinamide adenine dinucleotide - reduced + 3-Oxotetradecanoyl-CoA | peroxisome | 1.1.1.35 | HADHA and EHHADH and HADH | 10231530, 10329704, 1550553, 1651711, 7150615, 8188243, 8687463, 9553139
acetyl-CoA C-acetyltransferase (dodecanoyl), peroxisomal | Coenzyme A + 3-Oxotetradecanoyl-CoA → Acetyl-CoA + Dodecanoyl-CoA (n-C12:0CoA) | peroxisome | 2.3.1.16 | ACAA1 | 1679347
EC:1.3.3.6 | Dodecanoyl-CoA (n-C12:0CoA) + O2 → Hydrogen peroxide + trans-Dodec-2-enoyl-CoA | peroxisome | - | ACOX3 or ACOX1 | 17603022, 6240978, 7876265
(S)-3-Hydroxydodecanoyl-CoA hydro-lyase Fatty acid elongation in mitochondria / Fatty acid metabolism EC:4.2.1.17 | Water + trans-Dodec-2-enoyl-CoA → (S)-3-Hydroxydodecanoyl-CoA | peroxisome | 4.2.1.17 | HADHA and EHHADH and ECHS1 | 8012501, 8188243
(S)-3-Hydroxydodecanoyl-CoA:NAD+ oxidoreductase Fatty acid elongation in mitochondria / Fatty acid metabolism EC:1.1.1.211 EC:1.1.1.35 | Nicotinamide adenine dinucleotide + (S)-3-Hydroxydodecanoyl-CoA → proton + Nicotinamide adenine dinucleotide - reduced + 3-Oxododecanoyl-CoA | peroxisome | 1.1.1.35 | HADHA and EHHADH and HADH | 10231530, 10329704, 1550553, 1651711, 7150615, 8188243, 8687463, 9553139
acetyl-CoA C-acyltransferase (decanoyl-CoA), peroxisomal | Coenzyme A + 3-Oxododecanoyl-CoA → Acetyl-CoA + Decanoyl-CoA (n-C10:0CoA) | peroxisome | 2.3.1.16 | ACAA1 | 1679347
EC:1.3.3.6 | Decanoyl-CoA (n-C10:0CoA) + O2 → Hydrogen peroxide + trans-dec-2-enoyl-CoA(4-) | peroxisome | - | ACOX3 or ACOX1 | 17603022, 6240978, 7876265
(S)-Hydroxydecanoyl-CoA hydro-lyase Fatty acid elongation in mitochondria / Fatty acid metabolism EC:4.2.1.17 | Water + trans-dec-2-enoyl-CoA(4-) → (S)-Hydroxydecanoyl-CoA | peroxisome | 4.2.1.17 | HADHA and EHHADH and ECHS1 | 8012501, 8188243
(S)-Hydroxydecanoyl-CoA:NAD+ oxidoreductase Fatty acid elongation in mitochondria / Fatty acid metabolism EC:1.1.1.211 EC:1.1.1.35 | Nicotinamide adenine dinucleotide + (S)-Hydroxydecanoyl-CoA → proton + Nicotinamide adenine dinucleotide - reduced + 3-Oxodecanoyl-CoA | peroxisome | 1.1.1.35 | HADHA and EHHADH and HADH | 10231530, 10329704, 1550553, 1651711, 7150615, 8188243, 8687463, 9553139
acetyl-CoA C-acetyltransferase (octanoyl-CoA), peroxisomal | Coenzyme A + 3-Oxodecanoyl-CoA → Acetyl-CoA + Octanoyl-CoA (n-C8:0CoA) | peroxisome | 2.3.1.16 | ACAA1 | 1679347
fatty acid beta oxidation(C10-->C8)x | Nicotinamide adenine dinucleotide + Coenzyme A + Decanoyl-CoA (n-C10:0CoA) + O2 + Water → proton + Nicotinamide adenine dinucleotide - reduced + Acetyl-CoA + Octanoyl-CoA (n-C8:0CoA) + Hydrogen peroxide | peroxisome | - | ACOX1 and EHHADH and HSD17B4 and ACAA1 | 11411544
fatty acid beta xoidation(C12:1-->C10)x | Nicotinamide adenine dinucleotide + Coenzyme A + Water + trans-Dodec-2-enoyl-CoA → proton + Nicotinamide adenine dinucleotide - reduced + Acetyl-CoA + Decanoyl-CoA (n-C10:0CoA) | peroxisome | - | EHHADH and HSD17B4 and ACAA1 | 10709653, 11296696, 11330072, 16766224
fatty acid beta oxidation(C12-->C10)x | Nicotinamide adenine dinucleotide + Coenzyme A + Dodecanoyl-CoA (n-C12:0CoA) + O2 + Water → proton + Nicotinamide adenine dinucleotide - reduced + Acetyl-CoA + Decanoyl-CoA (n-C10:0CoA) + Hydrogen peroxide | peroxisome | - | ACOX1 and EHHADH and HSD17B4 and ACAA1 | 11411544
fatty acid beta oxidation(C14-->C12)x | Nicotinamide adenine dinucleotide + Coenzyme A + Tetradecanoyl-CoA (n-C14:0CoA) + O2 + Water → proton + Nicotinamide adenine dinucleotide - reduced + Acetyl-CoA + Dodecanoyl-CoA (n-C12:0CoA) + Hydrogen peroxide | peroxisome | - | ACOX1 and EHHADH and HSD17B4 and ACAA1 | 11411544
Beta oxidation of long chain fatty acid | 4 Nicotinamide adenine dinucleotide + 4 Coenzyme A + Palmitoyl-CoA (n-C16:0CoA) + 4 O2 + 4 Water → 4 proton + 4 Nicotinamide adenine dinucleotide - reduced + 4 Acetyl-CoA + Octanoyl-CoA (n-C8:0CoA) + 4 Hydrogen peroxide | peroxisome | 4.2.1.74 | (ACOX1 and HSD17B4 and ACAA1) or (ACOX1 and ACAA1 and EHHADH) or (ACAA1 and ACOX1 and EHHADH) or (HSD17B4 and ACAA1 and ACOX1) | -
peroxisomal acyl-CoA thioesterase | Palmitoyl-CoA (n-C16:0CoA) + Water → proton + Coenzyme A + Hexadecanoate (n-C16:0) | peroxisome | 3.1.2.2, 3.1.2.22 | (ACOT2) or (ACOT8) or (ACOT8) or (ACOT8) or (ACOT4) | 10092594
Palmitoyl-CoA:L-carnitine O-palmitoyltransferase Fatty acid metabolism EC:2.3.1.21 | Palmitoyl-CoA (n-C16:0CoA) + L-Carnitine ⇌ Coenzyme A + L-palmitoylcarnitine | peroxisome | 2.3.1.21 | CPT1A and CPT2 | 1735445, 1988962, 2355017, 6361812, 7892212
fatty acid beta oxidation(C16-->C14)x | Nicotinamide adenine dinucleotide + Coenzyme A + Palmitoyl-CoA (n-C16:0CoA) + O2 + Water → proton + Nicotinamide adenine dinucleotide - reduced + Acetyl-CoA + Tetradecanoyl-CoA (n-C14:0CoA) + Hydrogen peroxide | peroxisome | - | ACOX1 and EHHADH and HSD17B4 and ACAA1 | 11411544, 7876265
acetyl-CoA acyltransferase (tetracosanoyl-CoA), peroxisomal | Coenzyme A + 3-Oxohexacosyl-CoA → Acetyl-CoA + tetracosanoyl-CoA (n-C24:0CoA) | peroxisome | 2.3.1.16 | ACAA1 | 1679347
aldehyde dehydrogenase (pristanal, NAD) | Water + Nicotinamide adenine dinucleotide + Pristanal c → 2 proton + Nicotinamide adenine dinucleotide - reduced + pristanic acid | cytosol | - | ALDH3A2 | 11591435, 8528251
fatty-acid--CoA ligase | ATP + Coenzyme A + pristanic acid → AMP + Diphosphate + pristanoyl coa | cytosol | 6.2.1.3 | SLC27A2 | 11591435
carnitine O-acetyltransferase, endolasmic reticulum | Acetyl-CoA + L-Carnitine ⇌ Coenzyme A + O-acetylcarnitine | endoplasmic reticulum | 2.3.1.7 | CRAT | 11257506, 3759988
carnitine O-aceyltransferase, mitochondrial | Coenzyme A + O-acetylcarnitine ⇌ Acetyl-CoA + L-Carnitine | mitochondrion | 2.3.1.7 | CRAT | 3759988
Acetyl-Coa carboxylase, beta isoform | Acetyl-CoA + ATP + Bicarbonate → proton + ADP + Malonyl-CoA + hydrogenphosphate | mitochondrion | 6.4.1.2 | ACACB | 10677481
Malonyl-CoA Decarboxylase, mitochondrial | proton + Malonyl-CoA → carbon dioxide + Acetyl-CoA | mitochondrion | 4.1.1.9 | MLYCD | 12123667, 12955715
Octanoyl-CoA:acetyl-CoA C-acyltransferase Fatty acid elongation in mitochondria / Fatty acid metabolism EC:2.3.1.16 | Acetyl-CoA + Octanoyl-CoA (n-C8:0CoA) ⇌ Coenzyme A + 3-Oxodecanoyl-CoA | mitochondrion | 2.3.1.16 | HADHB and (ACAA2 or ACAA1) | 1121274, 1679347, 3194209, 6378901, 8241273
(S)-Hydroxydecanoyl-CoA:NAD+ oxidoreductase Fatty acid elongation in mitochondria / Fatty acid metabolism EC:1.1.1.35 EC:1.1.1.211 | Nicotinamide adenine dinucleotide + (S)-Hydroxydecanoyl-CoA ⇌ proton + Nicotinamide adenine dinucleotide - reduced + 3-Oxodecanoyl-CoA | mitochondrion | 1.1.1.35 | HADHA and EHHADH and HADH | 10231530, 10329704, 1550553, 1651711, 7150615, 8188243, 8687463, 9553139
Decanoyl-CoA:acetyl-CoA C-acyltransferase Fatty acid elongation in mitochondria / Fatty acid metabolism EC:2.3.1.16 | Acetyl-CoA + Decanoyl-CoA (n-C10:0CoA) ⇌ Coenzyme A + 3-Oxododecanoyl-CoA | mitochondrion | 2.3.1.16 | HADHB and (ACAA2 or ACAA1) | 1121274, 1679347, 3194209, 6378901, 8241273
(S)-3-Hydroxydodecanoyl-CoA:NAD+ oxidoreductase Fatty acid elongation in mitochondria / Fatty acid metabolism EC:1.1.1.35 EC:1.1.1.211 | Nicotinamide adenine dinucleotide + (S)-3-Hydroxydodecanoyl-CoA ⇌ proton + Nicotinamide adenine dinucleotide - reduced + 3-Oxododecanoyl-CoA | mitochondrion | 1.1.1.35 | HADHA and EHHADH and HADH | 10231530, 10329704, 1550553, 1651711, 7150615, 8188243, 8687463, 9553139
RE1531 | Coenzyme A + 3-oxolinoleoyl-CoA ⇌ Acetyl-CoA + cis,cis-palmito-7,10-dienoyl-CoA | mitochondrion | 2.3.1.16 | (ACAA2) or (HADHB) or (HADHA) | 10407780, 7923814, 9568246, 9920399
RE1517 | Flavin adenine dinucleotide oxidized + cis,cis-palmito-7,10-dienoyl-CoA ⇌ Flavin adenine dinucleotide reduced + trans,cis,cis-2,7,10-hexadecatrienoyl-CoA | mitochondrion | 1.3.99.13 | (ACADL) or (ACOX1) | 10407780, 11356167, 8973539
RE1522 | Water + trans,cis,cis-2,7,10-hexadecatrienoyl-CoA ⇌ (3S)-3-hydroxy-cis,cis-palmito-7,10-dienoyl-CoA | mitochondrion | 4.2.1.17 | (ECHS1) or (HADHA) or (EHHADH) or (HADHB) | 10407780, 7775433, 7923814, 9568246, 9920399
RE1525 | Nicotinamide adenine dinucleotide + (3S)-3-hydroxy-cis,cis-palmito-7,10-dienoyl-CoA ⇌ proton + Nicotinamide adenine dinucleotide - reduced + 3-oxo-cis,cis-7,10-hexadecadienoyl-CoA | mitochondrion | 1.1.1.35 | (HSD17B4) or (EHHADH) or (HADH) or (HSD17B10) | 10407780, 7775433
RE1532 | Coenzyme A + 3-oxo-cis,cis-7,10-hexadecadienoyl-CoA ⇌ Acetyl-CoA + cis,cis-myristo-5,8-dienoyl-CoA | mitochondrion | 2.3.1.16 | (ACAA2) or (HADHB) or (HADHA) | 10407780, 7775433, 7923814, 9568246, 9920399
RE1518 | Flavin adenine dinucleotide oxidized + cis,cis-myristo-5,8-dienoyl-CoA ⇌ Flavin adenine dinucleotide reduced + trans-2-cis,cis-5,8-tetradecatrienoyl-CoA | mitochondrion | 1.3.99.13 | (ACADL) or (ACOX1) | 10407780, 11356167, 8973539
RE1521 | Water + trans-2-cis,cis-5,8-tetradecatrienoyl-CoA ⇌ 3(S)-hydroxy-5Z,8Z-tetradecadienoyl-CoA | mitochondrion | 4.2.1.17 | (ECHS1) or (HADHA) or (EHHADH) or (HADHB) | 10407780, 7923814, 9568246, 9920399
RE1526 | Nicotinamide adenine dinucleotide + 3(S)-hydroxy-5Z,8Z-tetradecadienoyl-CoA ⇌ proton + Nicotinamide adenine dinucleotide - reduced + 3-oxo-cis,cis-5,8-tetradecadienoyl-CoA | mitochondrion | 1.1.1.35 | (HSD17B4) or (EHHADH) or (HADH) or (HSD17B10) | 11451959
RE1533 | Coenzyme A + 3-oxo-cis,cis-5,8-tetradecadienoyl-CoA ⇌ Acetyl-CoA + cis,cis-3,6-Dodecadienoyl-CoA | mitochondrion | 2.3.1.16 | (ACAA2) or (HADHB) or (HADHA) | 10407780, 7923814, 9568246, 9920399
RE1573 | cis,cis-3,6-Dodecadienoyl-CoA ⇌ trans,cis-Lauro-2,6-dienoyl-CoA | mitochondrion | 5.3.3.8 | (ECI1) or (ECI2) or (EHHADH) | 10407780
RE1520 | Water + trans,cis-Lauro-2,6-dienoyl-CoA ⇌ (3S)-3-hydroxydodec-cis-6-enoyl-CoA | mitochondrion | 4.2.1.17 | (ECHS1) or (HADHA) or (EHHADH) or (HADHB) | 10407780, 7923814, 9568246, 9920399
RE1527 | Nicotinamide adenine dinucleotide + (3S)-3-hydroxydodec-cis-6-enoyl-CoA ⇌ proton + Nicotinamide adenine dinucleotide - reduced + 3-oxolaur-6-cis-enoyl-CoA | mitochondrion | 1.1.1.35 | (HSD17B4) or (EHHADH) or (HADH) or (HSD17B10) | 11451959
RE1534 | Coenzyme A + 3-oxolaur-6-cis-enoyl-CoA ⇌ Acetyl-CoA + cis-deca-4-enoyl-CoA | mitochondrion | 2.3.1.16 | (ACAA2) or (HADHB) or (HADHA) | 10407780, 7923814, 9568246, 9920399
RE1519 | Flavin adenine dinucleotide oxidized + cis-deca-4-enoyl-CoA ⇌ Flavin adenine dinucleotide reduced + trans,cis-deca-2,4-dienoyl-CoA | mitochondrion | 1.3.99.13 | (ACADL) or (ACOX1) | 10407780, 11356167, 8973539
RE3627 | proton + Nicotinamide adenine dinucleotide phosphate - reduced + trans,cis-deca-2,4-dienoyl-CoA ⇌ Nicotinamide adenine dinucleotide phosphate + trans-3-decenoyl-CoA | mitochondrion | 1.1.1.35 | (HSD17B4) or (EHHADH) or (HADH) or (HSD17B10) | 11356164, 7775433
RE3628 | trans-Dec-2-enoyl-CoA ⇌ trans-3-decenoyl-CoA | mitochondrion | 5.3.3.8 | (ECI1) or (ECI2) or (EHHADH) | 11356164, 7775433
RE3626 | O2 + cis-deca-4-enoyl-CoA → Hydrogen peroxide + trans,cis-deca-2,4-dienoyl-CoA | mitochondrion | 1.3.3.6 | ACOX1 | 11356164, 7775433
RE2916 | Coenzyme A + 3-oxopalmitoleoyl-CoA ⇌ Acetyl-CoA + cis-myrist-7-enoyl-CoA | mitochondrion | 2.3.1.16 | (ACAA2) or (HADHB) or (HADHA) | 7923814, 9568246, 9920399
RE2914 | Flavin adenine dinucleotide oxidized + cis-myrist-7-enoyl-CoA ⇌ Flavin adenine dinucleotide reduced + trans,cis-myristo-2,7-dienoyl-CoA | mitochondrion | 1.3.99.3 | (ACADM) or (ACADL) or (ACADSB) or (ACOX1) | 1047780, 11135616, 8973539
RE2920 | Water + trans,cis-myristo-2,7-dienoyl-CoA ⇌ cis-(3S)-hydroxytetradec-7-enoyl-CoA | mitochondrion | 4.2.1.17 | (ECHS1) or (HADHA) or (EHHADH) or (HADHB) | 10407780, 7923814, 9568246, 9920399
RE2909 | Nicotinamide adenine dinucleotide + cis-(3S)-hydroxytetradec-7-enoyl-CoA ⇌ proton + Nicotinamide adenine dinucleotide - reduced + 3-oxomyrist-7-enoyl-CoA | mitochondrion | 1.1.1.35 | (HADHA) or (HSD17B4) or (EHHADH) or (HADH) or (HSD17B10) or (HADHB) | 11427448, 7923814, 8319713, 9920399
RE2917 | Coenzyme A + 3-oxomyrist-7-enoyl-CoA ⇌ Acetyl-CoA + cis-laur-5-enoyl-CoA | mitochondrion | 2.3.1.16 | (ACAA2) or (HADHB) or (HADHA) | 7923814, 9568246, 9920399
RE2915 | Flavin adenine dinucleotide reduced + trans,cis-dodeca-2,5-dienoyl-CoA ⇌ Flavin adenine dinucleotide oxidized + cis-laur-5-enoyl-CoA | mitochondrion | 1.3.99.3 | (ACADM) or (ACADL) or (ACADSB) or (ACOX1) | 1047780, 11135616, 8973539
RE3006 | Coenzyme A + 3-oxo-cis-8-tetradecenoyl-CoA ⇌ Acetyl-CoA + cis-6-dodecenoyl-CoA | mitochondrion | 2.3.1.16 | (ACAA2) or (HADHB) or (HADHA) | 10407780, 7775433
RE3624 | O2 + cis-6-dodecenoyl-CoA → Hydrogen peroxide + trans,cis-Lauro-2,6-dienoyl-CoA | mitochondrion | 1.3.3.6 | ACOX1 | 11356164, 7775433
RE3189 | Coenzyme A + 3-oxo-4(R),8-dimethyl-nonanoyl-CoA ⇌ Acetyl-CoA + 2(R),6-dimethyl-heptanoyl-CoA | mitochondrion | 2.3.1.16 | (ACAA2) or (HADHB) or (HADHA) | 10407780, 9469587, 9819701
RE3195 | 2(S),6-dimethyl-heptanoyl-CoA ⇌ 2(R),6-dimethyl-heptanoyl-CoA | mitochondrion | 5.1.99.4 | AMACR | 10407780, 9469587, 9819701
RE3191 | Coenzyme A + 3-oxo-4-methyl-pentanoyl-CoA ⇌ Acetyl-CoA + isobutyryl-CoA(4-) | mitochondrion | 2.3.1.16 | (ACAA2) or (HADHB) or (HADHA) | 10407780, 9469587, 9819701
RE3383 | Coenzyme A + 3-oxo-10(R)-hydroxy-octadeca-6E,8E,12Z-trienoate ⇌ Acetyl-CoA + 8(R)-hydroxy-hexadeca-4E,6E,10Z-trienoate | mitochondrion | 2.3.1.16 | (ACAA2) or (HADHB) or (HADHA) | 11356170
RE3385 | O2 + 8(R)-hydroxy-hexadeca-4E,6E,10Z-trienoate → Hydrogen peroxide + 8(R)-hydroxy-hexadeca-2E,4E,6E,10Z-tetraenoate | mitochondrion | 1.3.3.6 | ACOX1 | 11356170
RE3391 | proton + Nicotinamide adenine dinucleotide phosphate - reduced + 8(R)-hydroxy-hexadeca-2E,4E,6E,10Z-tetraenoate ⇌ Nicotinamide adenine dinucleotide phosphate + 8(R)-hydroxy-hexadeca-2E,6E,10Z-trienoate | mitochondrion | 1.3.1.34 | DECR1 | 11356170
RE3386 | Water + 8(R)-hydroxy-hexadeca-2E,6E,10Z-trienoate ⇌ 3(S),8(R)-dihydroxy-6E,10Z-hexadecadienoate | mitochondrion | 4.2.1.17 | (ECHS1) or (HADHA) or (EHHADH) or (HADHB) | 11356170
RE3387 | Nicotinamide adenine dinucleotide + 3(S),8(R)-dihydroxy-6E,10Z-hexadecadienoate ⇌ proton + Nicotinamide adenine dinucleotide - reduced + 3-oxo-8(R)-hydroxy-hexadeca-6E,10Z-dienoate | mitochondrion | 1.1.1.35 | (HSD17B4) or (EHHADH) or (HADH) or (HSD17B10) | 11356170
RE3384 | Coenzyme A + 3-oxo-8(R)-hydroxy-hexadeca-6E,10Z-dienoate ⇌ Acetyl-CoA + 6(R)-hydroxy-tetradeca-4E,8Z-dienoate | mitochondrion | 2.3.1.16 | (ACAA2) or (HADHB) or (HADHA) | 11356170
RE3389 | O2 + 6(R)-hydroxy-tetradeca-4E,8Z-dienoate → Hydrogen peroxide + 6(R)-hydroxy-tetradeca-2E,4E,8Z-trienoate | mitochondrion | 1.3.3.6 | ACOX1 | 11356170
RE3392 | proton + Nicotinamide adenine dinucleotide phosphate - reduced + 6(R)-hydroxy-tetradeca-2E,4E,8Z-trienoate ⇌ Nicotinamide adenine dinucleotide phosphate + 6(R)-hydroxy-tetradeca-2E,8Z-dienoate | mitochondrion | 1.3.1.34 | DECR1 | 11356170
RE3390 | Water + 6(R)-hydroxy-tetradeca-2E,8Z-dienoate ⇌ 3(S),6(R)-dihydroxy-tetradec-8Z-enoate | mitochondrion | 4.2.1.17 | (ECHS1) or (HADHA) or (EHHADH) or (HADHB) | 11356170
RE3393 | Nicotinamide adenine dinucleotide + 3(S),6(R)-dihydroxy-tetradec-8Z-enoate ⇌ proton + Nicotinamide adenine dinucleotide - reduced + 3-oxo-6(R)-hydroxy-tetradec-8-cis-enoate | mitochondrion | 1.1.1.35 | (HSD17B4) or (EHHADH) or (HADH) or (HSD17B10) | 11356170
RE3388 | Coenzyme A + 3-oxo-6(R)-hydroxy-tetradec-8-cis-enoate ⇌ Acetyl-CoA + 4(R)-hydroxy-dodec-6Z-enoate | mitochondrion | 2.3.1.16 | (ACAA2) or (HADHB) or (HADHA) | 11356170
RE3394 | Coenzyme A + 3-oxo-8(S)-hydroxy-hexadeca-6E,10Z-dienoate ⇌ Acetyl-CoA + 6(S)-hydroxy-tetradeca-4E,8Z-dienoate | mitochondrion | 2.3.1.16 | (ACAA2) or (HADHB) or (HADHA) | 11356170
RE3395 | O2 + 6(S)-hydroxy-tetradeca-4E,8Z-dienoate → Hydrogen peroxide + 6(S)-hydroxy-tetradeca-2E,4E,8Z-trienoate | mitochondrion | 1.3.3.6 | ACOX1 | 11356170
RE3404 | proton + Nicotinamide adenine dinucleotide phosphate - reduced + 6(S)-hydroxy-tetradeca-2E,4E,8Z-trienoate ⇌ Nicotinamide adenine dinucleotide phosphate + 6(S)-hydroxy-tetradeca-2E,8Z-dienoate | mitochondrion | 1.3.1.34 | DECR1 | 11356170
RE3401 | Water + 6(S)-hydroxy-tetradeca-2E,8Z-dienoate ⇌ 3(S),6(S)-dihydroxy-tetradec-8Z-enoate | mitochondrion | 4.2.1.17 | (ECHS1) or (HADHA) or (EHHADH) or (HADHB) | 11356170
RE3402 | Nicotinamide adenine dinucleotide + 3(S),6(S)-dihydroxy-tetradec-8Z-enoate ⇌ proton + Nicotinamide adenine dinucleotide - reduced + 3-oxo-6(S)-hydroxy-tetradec-8Z-enoate | mitochondrion | 1.1.1.35 | (HSD17B4) or (EHHADH) or (HADH) or (HSD17B10) | 11356170
RE3400 | Coenzyme A + 3-oxo-6(S)-hydroxy-tetradec-8Z-enoate ⇌ Acetyl-CoA + 4(S)-hydroxy-dodec-6Z-enoate | mitochondrion | 2.3.1.16 | (ACAA2) or (HADHB) or (HADHA) | 11356170
RE3396 | Coenzyme A + 3-oxo-10(S)-hydroxy-octadeca-6E,8E,12Z-trienoate ⇌ Acetyl-CoA + 8(S)-hydroxy-hexadeca-4E,6E-10Z-trienoate | mitochondrion | 2.3.1.16 | (ACAA2) or (HADHB) or (HADHA) | 11356170
RE3397 | O2 + 8(S)-hydroxy-hexadeca-4E,6E-10Z-trienoate → Hydrogen peroxide + 8(S)-hydroxy-hexadeca-2E,4E,6E,10Z-tetraenoate | mitochondrion | 1.3.3.6 | ACOX1 | 11356170
RE3403 | proton + Nicotinamide adenine dinucleotide phosphate - reduced + 8(S)-hydroxy-hexadeca-2E,4E,6E,10Z-tetraenoate ⇌ Nicotinamide adenine dinucleotide phosphate + 8(S)-hydroxy-hexadeca-2E,6E,10Z-trienoate | mitochondrion | 1.3.1.34 | DECR1 | 11356170
RE3398 | Water + 8(S)-hydroxy-hexadeca-2E,6E,10Z-trienoate ⇌ 3(S),8(S)-dihydroxy-6E,10Z-hexadecadienoate | mitochondrion | 4.2.1.17 | (ECHS1) or (HADHA) or (EHHADH) or (HADHB) | 11356170
RE3399 | Nicotinamide adenine dinucleotide + 3(S),8(S)-dihydroxy-6E,10Z-hexadecadienoate ⇌ proton + Nicotinamide adenine dinucleotide - reduced + 3-oxo-8(S)-hydroxy-hexadeca-6E,10Z-dienoate | mitochondrion | 1.1.1.35 | (HSD17B4) or (EHHADH) or (HADH) or (HSD17B10) | 11356170
RE2999 | trans-2-cis,cis-5,8-tetradecatrienoyl-CoA ⇌ (3E,5Z,8Z)-tetradecatrienoyl-CoA | mitochondrion | 5.3.3.8 | (ECI1) or (ECI2) or (EHHADH) | 10407780, 7775433
RE3000 | (3E,5Z,8Z)-tetradecatrienoyl-CoA ⇌ trans-2-cis,cis-4,8-tetradecatrienoyl-CoA | mitochondrion | - | ECH1 | 10407780, 7775433
RE3001 | proton + Nicotinamide adenine dinucleotide phosphate - reduced + trans-2-cis,cis-4,8-tetradecatrienoyl-CoA ⇌ Nicotinamide adenine dinucleotide phosphate + trans-3-cis-8-tetradecadienoyl-CoA | mitochondrion | 1.3.1.34 | DECR1 | 10407780, 7775433
RE3003 | trans-2-cis-8-tetradecadienoyl-CoA ⇌ trans-3-cis-8-tetradecadienoyl-CoA | mitochondrion | 5.3.3.8 | (ECI1) or (ECI2) or (EHHADH) | 10407780, 7775433
RE2998 | O2 + cis,cis-myristo-5,8-dienoyl-CoA → Hydrogen peroxide + trans-2-cis,cis-5,8-tetradecatrienoyl-CoA | mitochondrion | 1.3.3.6 | ACOX1 | 10407780, 7775433
RE2992 | 3Z,7Z,10Z-hexadecatrienoyl-CoA ⇌ trans,cis,cis-2,7,10-hexadecatrienoyl-CoA | mitochondrion | 5.3.3.8 | (ECI1) or (ECI2) or (EHHADH) | 10407780, 7775433
Malonyl-CoA-ACP transacylase, mitochondrial | Malonyl-CoA + acyl carrier protein ⇌ Coenzyme A + Malonyl-[acyl-carrier protein] | mitochondrion | 2.3.1.39 | (MCAT) or (MCAT) | 12882974
Palmitoyl-CoA:L-carnitine O-palmitoyltransferase Fatty acid metabolism EC:2.3.1.21 | Malonyl-CoA + L-Carnitine → Coenzyme A + Malonyl-Carnitin | mitochondrion | 2.3.1.21 | CPT1A and CPT2 | 1735445, 1988962, 2355017, 6361812, 7892212 Closed in the default model.
carnitine O-aceyltransferase, mitochondrial | Coenzyme A + propionyl-carnitine ⇌ Propanoyl-CoA + L-Carnitine | mitochondrion | 2.3.1.7 | CRAT | 11257506, 3759988
2,6 dimethylheptanoly CoA carnitine transferase | Coenzyme A + 2,6 dimethylheptanoyl carnitine ⇌ L-Carnitine + 2,6 dimethylheptanoyl-CoA | mitochondrion | - | - | 9819701
DMNONCRNCPT2 | Coenzyme A + 4,8-dimethylnonanoyl carnitine ⇌ L-Carnitine + 4,8 dimethylnonanoyl-CoA | mitochondrion | - | - | 9299016, 9819701
Palmitoyl-CoA:L-carnitine O-palmitoyltransferase Fatty acid metabolism EC:2.3.1.21 | L-Carnitine + palmitoleyl-CoA(4-) → Coenzyme A + palmitoleoyl-Carnitine | mitochondrion | 2.3.1.21 | CPT1A and CPT2 | 1735445, 1988962, 2355017, 6361812, 7892212 Closed in the default model.
Active transport | Propanoyl-CoA [cytosol] + L-Carnitine [mitochondrion] → Propanoyl-CoA [mitochondrion] + L-Carnitine [cytosol] | several | - | - | 12133002, 4475632, 5810070
carnitine O-palmitoyltransferase | adrenyl coenzyme A + L-Carnitine → Coenzyme A + Adrenyl carnitine | cytosol | 2.3.1.21 | (CPT1B) or (CPT1B) or (CPT1B) or (CPT1C) or (CPT1A) or (CPT1B) | -
transport into the mitochondria (carnitine) | Adrenyl carnitine [cytosol] → Adrenyl carnitine [mitochondrion] | several | - | (SLC25A20) or (SLC25A20) | -
carnitine transferase | Coenzyme A + Adrenyl carnitine → adrenyl coenzyme A + L-Carnitine | mitochondrion | - | CPT2 | -
Beta oxidation of long chain fatty acid | Water + Coenzyme A + Nicotinamide adenine dinucleotide + Flavin adenine dinucleotide oxidized + adrenyl coenzyme A → proton + Nicotinamide adenine dinucleotide - reduced + Acetyl-CoA + Flavin adenine dinucleotide reduced + arachidonoyl-CoA(4-) | mitochondrion | 4.2.1.74 | (ACADM) or (ACADS) | -
Beta oxidation of long chain fatty acid | 9 Water + 9 Coenzyme A + 9 Nicotinamide adenine dinucleotide + 5 Flavin adenine dinucleotide oxidized + arachidonoyl-CoA(4-) → 9 proton + 9 Nicotinamide adenine dinucleotide - reduced + 10 Acetyl-CoA + 5 Flavin adenine dinucleotide reduced | mitochondrion | 1.3.99.3 | (ACADS) or (ACADS) or (ACADM) or (ACADM) | 2565344, 3035565
RE2985 | O2 + arachidonoyl-CoA(4-) → Hydrogen peroxide + 2-trans-cis,cis,cis,cis-4,8,11,14-eicosapentaenoyl-CoA | mitochondrion | 1.3.3.6 | ACOX1 | 10407780, 7775433
RE2995 | 2-trans-cis,cis,cis,cis-4,8,11,14-eicosapentaenoyl-CoA ⇌ trans-3-cis-5,8,11,14-eicosapentaenoyl-CoA | mitochondrion | 5.3.3.8 | (ECI1) or (ECI2) or (EHHADH) or (ECH1) | 10407780, 7775433
transport of butyryl carnitine in the mitochondrial matrix for final hydrolysis | Coenzyme A + butyryl carnitine ⇌ Butanoyl-CoA + L-Carnitine | mitochondrion | - | CPT2 | -
Facilitated diffusion | Butanoyl-CoA [mitochondrion] + L-Carnitine [cytosol] → L-Carnitine [mitochondrion] + Butanoyl-CoA [cytosol] | several | - | - | 14598172, 6361812, 8132483
EC:2.3.1.21 | L-Carnitine + Butanoyl-CoA → Coenzyme A + O-Butanoylcarnitine | cytosol | 2.3.1.21 | - | 12133002, 4475632, 5810070 Closed in the default model.
production of butyrylcarnitine | L-Carnitine + Butanoyl-CoA ⇌ Coenzyme A + butyryl carnitine | cytosol | - | CPT1A or CPT1B or CPT1C | 20591710, 18175080
transport of butyryl carnitine into the extra cellular space | butyryl carnitine [cytosol] → butyryl carnitine [extracellular space] | several | - | - | -
transport of 11-octadecenoyl carnitine into the mitochondrial matrix | Coenzyme A + 11-octadecenoyl carnitine ⇌ L-Carnitine + 11-octadecenoylcoa | mitochondrion | - | CPT2 | -
transport of Octadecenoyl-CoA into mitochondrial matrix | Coenzyme A + octadecenoyl carnitine (hypothetical, position of double bond unknown) ⇌ L-Carnitine + octadecenoylcoa | mitochondrion | - | CPT2 | -
fatty acid beta oxidation(C18:1-->C18:1OH)m | Water + Flavin adenine dinucleotide oxidized + octadecenoylcoa → Flavin adenine dinucleotide reduced + 3-hydroxyoctadecenoylcoa | mitochondrion | - | ACADVL and HADHA | 9510849
transport of 3-hydroxyoctadecenoylcoa from mitochondria into the cytosol | 3-hydroxyoctadecenoylcoa [mitochondrion] ⇌ 3-hydroxyoctadecenoylcoa [cytosol] | several | - | DBI | 20511713, 11859412, 16908521, 8001684
production of 3-hydroxyoctadecenoylcarnitinec | L-Carnitine + 3-hydroxyoctadecenoylcoa ⇌ Coenzyme A + 3-hydroxy-octadecenoyl carnitine | cytosol | - | CPT1A or CPT1B or CPT1C | -
transport of 3-hydroxy-octadecenoyl carnitine into extra cellular space | 3-hydroxy-octadecenoyl carnitine [cytosol] → 3-hydroxy-octadecenoyl carnitine [extracellular space] | several | - | - | -
fatty acid beta oxidation(C18:1-->C16:1)m | Water + Coenzyme A + Nicotinamide adenine dinucleotide + Flavin adenine dinucleotide oxidized + 11-octadecenoylcoa → proton + Nicotinamide adenine dinucleotide - reduced + Acetyl-CoA + Flavin adenine dinucleotide reduced + Hexadecenoyl-CoA (n-C16:1CoA) | mitochondrion | - | ACADVL and HADHA and HADHB | 20195903, 20490924
Beta oxidation  fatty acid | 4 Water + 4 Coenzyme A + 4 Nicotinamide adenine dinucleotide + 3 Flavin adenine dinucleotide oxidized + Hexadecenoyl-CoA (n-C16:1CoA) → 4 proton + 4 Nicotinamide adenine dinucleotide - reduced + 4 Acetyl-CoA + 3 Flavin adenine dinucleotide reduced + Octanoyl-CoA (n-C8:0CoA) | mitochondrion | 4.2.1.74 | (ACADS) or (ACADM) | -
Beta oxidation of med/long chain fatty acid | 3 Water + 3 Coenzyme A + 3 Nicotinamide adenine dinucleotide + 3 Flavin adenine dinucleotide oxidized + Octanoyl-CoA (n-C8:0CoA) → 3 proton + 3 Nicotinamide adenine dinucleotide - reduced + 4 Acetyl-CoA + 3 Flavin adenine dinucleotide reduced | mitochondrion | 1.3.99.3 | (ACADS) or (ACADM) | 2565344, 3035565
trans-Oct-2-enoyl-CoA reductase Fatty acid elongation in mitochondria EC:1.3.1.38 | Nicotinamide adenine dinucleotide phosphate + Octanoyl-CoA (n-C8:0CoA) ⇌ proton + Nicotinamide adenine dinucleotide phosphate - reduced + (2E)-Octenoyl-CoA | mitochondrion | 1.3.1.38 | (PECR) or (MECR) | 12654921
(S)-Hydroxyoctanoyl-CoA hydro-lyase Fatty acid elongation in mitochondria / Fatty acid metabolism EC:4.2.1.17 | Water + (2E)-Octenoyl-CoA → (S)-Hydroxyoctanoyl-CoA | mitochondrion | 4.2.1.17 | HADHA and EHHADH and ECHS1 | 8012501, 8188243
(S)-Hydroxyoctanoyl-CoA:NAD+ oxidoreductase Fatty acid elongation in mitochondria / Fatty acid metabolism EC:1.1.1.211 | Nicotinamide adenine dinucleotide + (S)-Hydroxyoctanoyl-CoA → proton + Nicotinamide adenine dinucleotide - reduced + 3-Oxooctanoyl-CoA | mitochondrion | 1.1.1.211 | HADHA and EHHADH and HADH | 10231530, 10329704, 1550553, 1651711, 7150615, 8188243, 8687463, 9553139
Hexanoyl-CoA:acetyl-CoA C-acyltransferase Fatty acid elongation in mitochondria / Fatty acid metabolism EC:2.3.1.16 | Coenzyme A + 3-Oxooctanoyl-CoA → Acetyl-CoA + Hexanoyl-CoA | mitochondrion | 2.3.1.16 | HADHB and (ACAA2 or ACAA1) | 1121274, 1679347, 3194209, 6378901, 8241273
trans-Hex-2-enoyl-CoA reductase Fatty acid elongation in mitochondria EC:1.3.1.38 | proton + Nicotinamide adenine dinucleotide phosphate - reduced + (2E)-Hexenoyl-CoA ⇌ Nicotinamide adenine dinucleotide phosphate + Hexanoyl-CoA | mitochondrion | 1.3.1.38 | (PECR) or (MECR) | 12654921
EC:1.3.3.6 | ubiquinone-10 + Hexanoyl-CoA → Ubiquinol-10 + (2E)-Hexenoyl-CoA | mitochondrion | 1.3.3.6 | ACOX3 or ACOX1 | 17603022, 1774065, 3597357, 6240978, 7876265
(S)-Hydroxyhexanoyl-CoA hydro-lyase Fatty acid elongation in mitochondria / Fatty acid metabolism EC:4.2.1.17 | Water + (2E)-Hexenoyl-CoA → (S)-Hydroxyhexanoyl-CoA | mitochondrion | 4.2.1.17 | HADHA and EHHADH and ECHS1 | 8012501, 8188243
(S)-Hydroxyhexanoyl-CoA:NAD+ oxidoreductase Fatty acid elongation in mitochondria / Fatty acid metabolism EC:1.1.1.211 EC:1.1.1.35 | Nicotinamide adenine dinucleotide + (S)-Hydroxyhexanoyl-CoA → proton + Nicotinamide adenine dinucleotide - reduced + 3-Oxohexanoyl-CoA | mitochondrion | 1.1.1.35 | HADHA and EHHADH and HADH | 10231530, 10329704, 1550553, 1651711, 7150615, 8188243, 8687463, 9553139
Acetyl-CoA:acetyl-CoA C-acetyltransferase Fatty acid elongation in mitochondria / Fatty acid metabolism EC:2.3.1.16 | Coenzyme A + 3-Oxohexanoyl-CoA → Acetyl-CoA + Butanoyl-CoA | mitochondrion | 2.3.1.16 | HADHB and (ACAA2 or ACAA1) and (ACAT1 or KRT17) | 10806397, 1121274, 1679347, 1735445, 1979337, 2048733, 3194209, 6378901, 8241273
fatty acid beta oxidation(C4-->C2)m | Water + Coenzyme A + Nicotinamide adenine dinucleotide + Flavin adenine dinucleotide oxidized + Butanoyl-CoA → proton + Nicotinamide adenine dinucleotide - reduced + 2 Acetyl-CoA + Flavin adenine dinucleotide reduced | mitochondrion | - | ACADS and ECHS1 and HADH and ACAA2 | 20195903, 20490924
EC:1.3.3.6 | ubiquinone-10 + Octanoyl-CoA (n-C8:0CoA) → Ubiquinol-10 + (2E)-Octenoyl-CoA | mitochondrion | 1.3.3.6 | ACOX3 or ACOX1 | 17603022, 1774065, 3597357, 6240978, 7876265

Subsystem: Fatty acid oxidation